MNXR163736: reaction in the MetaNetX namespace

Reaction: 2-carboxy-1,4-naphthoquinone (MNXM162791) = 1,4-dihydroxy-2-naphthoate (MNXM552)
Not balanced or not checked.
Compounds:
- 2-carboxy-1,4-naphthoquinone (MNXM162791; chebi:87842), C11H5O4, charge -1, SMILES O=C([O-])C1=CC(=O)C2=C(C=CC=C2)C1=O
- 1,4-dihydroxy-2-naphthoate (MNXM552; chebi:11173), C11H7O4, charge -1, SMILES O=C([O-])C1=C(O)C2=C(C=CC=C2)C(O)=C1

The same reaction in each source database:
- KEGG R12254: 1,4-Dihydroxy-2-naphthoate <=> 2-Carboxy-1,4-naphthoquinone
